Zfp148 (MGI:MGI:1332234)
GO-CAM causal activity model. Organism: Mus musculus.

Annotated activities:
- Zfp148 has DNA-binding transcription factor activity [direct assay: PMID 9030551]
- Zfp148 has RNA polymerase II cis-regulatory region sequence-specific DNA binding; input Col1a1 [direct assay: PMID 9030551]
- Zfp148 has RNA polymerase II cis-regulatory region sequence-specific DNA binding; input Col1a2 [direct assay: PMID 9030551]
- Zfp148 acts causally upstream of or within gamete generation [mutant phenotype: PMID 12524542]
- Zfp148 acts causally upstream of or within positive regulation of transcription by RNA polymerase II [direct assay: PMID 9030551]
Other statements:
- Zfp148 (located in nucleus) [direct assay: PMID 12524542]